Cardiolipin synthase C (clsC, b1046, UniProt P75919) (part 1 of 4)

Organism: Escherichia coli K-12 MG1655
EC: 2.7.8.-
General function: cardiolipin biosynthetic process
Specific function: Catalyzes the synthesis of cardiolipin (CL) (diphosphatidylglycerol) from phosphatidylglycerol (PG) and phosphatidylethanolamine (PE).

Pathways
phospholipid biosynthesis CL(15:0cyclo/15:0cyclo/15:0cyclo/18:1(9Z)) (PW001064); phospholipid biosynthesis CL(15:0cyclo/15:0cyclo/15:0cyclo/19:0cycv8c) (PW001065); phospholipid biosynthesis CL(15:0cyclo/15:0cyclo/18:1(9Z)/15:0cyclo) (PW001082); phospholipid biosynthesis (CL(10:0(3-OH)/17:0cycw7c/14:0/14:0)) (PW001907); phospholipid biosynthesis (CL(10:0/17:0cycw7c/14:0/14:0)) (PW001912); phospholipid biosynthesis (CL(12:0(3-OH)/12:0(3-OH)/12:0/12:0)) (PW001915); phospholipid biosynthesis (CL(12:0(3-OH)/12:0/12:0/12:0)) (PW001917); phospholipid biosynthesis (CL(12:0(3-OH)/17:0cycw7c/12:0/12:0)) (PW001923); phospholipid biosynthesis (CL(12:0/12:0(3-OH)/12:0/12:0)) (PW001929); phospholipid biosynthesis (CL(12:0/17:0cycw7c/12:0/12:0)) (PW001932); phospholipid biosynthesis (CL(14:0(3-OH)/14:0(3-OH)/14:0/14:0)) (PW001936); phospholipid biosynthesis (CL(14:0(3-OH)/14:0/14:0/14:0)) (PW001937); phospholipid biosynthesis (CL(14:0(3-OH)/16:0/16:0/16:0)) (PW001938); phospholipid biosynthesis (CL(14:0(3-OH)/16:1(9Z)/14:0/14:0)) (PW001940); phospholipid biosynthesis (CL(14:0(3-OH)/17:0cycw7c/14:0/14:0)) (PW001942); phospholipid biosynthesis (CL(14:0/14:0(3-OH)/14:0/14:0)) (PW001944); phospholipid biosynthesis (CL(14:0/15:0cyclo/17:0cycw7c/14:0) (PW001030); phospholipid biosynthesis (CL(15:0/14:0(3-OH)/14:0/14:0)) (PW001947); phospholipid biosynthesis (CL(15:0cyclo/15:0cyclo/18:1(9Z)/16:0)) (PW001713); phospholipid biosynthesis (CL(15:0cyclo/15:0cyclo/19:0cycv8c/19:0cycv8c)) (PW001789); phospholipid biosynthesis (CL(15:0cyclo/16:0/19:0cycv8c/15:0cyclo)) (PW001114); phospholipid biosynthesis (CL(16:0/12:0/12:0/12:0)) 2 (PW001952); phospholipid biosynthesis (CL(16:1(9Z)/10:0/14:0/14:0)) (PW001954); phospholipid biosynthesis (CL(16:1(9Z)/12:0/12:0/12:0)) (PW001955); phospholipid biosynthesis (CL(16:1(9Z)/14:0(3-OH)/14:0/14:0)) (PW001957); phospholipid biosynthesis (CL(16:1(9Z)/17:0cycw7c/14:0/17:0cycw7c)) (PW001959); phospholipid biosynthesis (CL(16:1(9Z)/18:1(9Z)/16:1(9Z)/14:0)) (PW001759); phospholipid biosynthesis (CL(16:1(9Z)/19:0/14:0/14:0)) (PW001960); phospholipid biosynthesis (CL(16:1(9Z)/19:0/16:0/16:0)) (PW001961); phospholipid biosynthesis (CL(16:1(9Z)/19:0/16:1(9Z)/19:0)) (PW001962); phospholipid biosynthesis (CL(17:0/16:1(9Z)/14:0/14:0)) (PW001963); phospholipid biosynthesis (CL(17:0/16:1(9Z)/16:0/16:0)) (PW001964); phospholipid biosynthesis (CL(17:0cycw7c/10:0(3-OH)/10:0/10:0)) (PW001965); phospholipid biosynthesis (CL(17:0cycw7c/10:0(3-OH)/14:0/14:0)) (PW001966); phospholipid biosynthesis (CL(17:0cycw7c/10:0/14:0/14:0)) (PW001968); phospholipid biosynthesis (CL(17:0cycw7c/12:0(3-OH)/12:0/12:0)) (PW001969); phospholipid biosynthesis (CL(17:0cycw7c/12:0/12:0/12:0)) (PW001972); phospholipid biosynthesis (CL(17:0cycw7c/16:1(9Z)/14:0/17:0cycw7c)) (PW001692); phospholipid biosynthesis (CL(17:0cycw7c/16:1(9Z)/16:1(9Z)/14:0)) (PW001694); phospholipid biosynthesis (CL(17:0cycw7c/16:1(9Z)/17:0cycw7c/14:0)) (PW001695); phospholipid biosynthesis (CL(17:0cycw7c/16:1(9Z)/17:0cycw7c/16:1(9Z))) (PW001696); phospholipid biosynthesis (CL(17:0cycw7c/16:1(9Z)/17:0cycw7c/17:0cycw7c)) (PW001697); phospholipid biosynthesis (CL(17:0cycw7c/16:1(9Z)/17:0cycw7c/18:1(9Z))) (PW001698); phospholipid biosynthesis (CL(17:0cycw7c/16:1(9Z)/17:0cycw7c/19:0cycv8c)) (PW001699); phospholipid biosynthesis (CL(17:0cycw7c/16:1(9Z)/18:1(9Z)/17:0cycw7c)) (PW001700); phospholipid biosynthesis (CL(17:0cycw7c/16:1(9Z)/19:0cycv8c/17:0cycw7c)) (PW001701); phospholipid biosynthesis (CL(17:0cycw7c/17:0cycw7c/14:0/15:0cyclo)) (PW001702); phospholipid biosynthesis (CL(17:0cycw7c/17:0cycw7c/14:0/16:0)) (PW001703); phospholipid biosynthesis (CL(17:0cycw7c/17:0cycw7c/14:0/16:1(9Z))) (PW001704); phospholipid biosynthesis (CL(17:0cycw7c/17:0cycw7c/14:0/17:0cycw7c)) (PW001705); phospholipid biosynthesis (CL(17:0cycw7c/17:0cycw7c/14:0/18:1(9Z))) (PW001706); phospholipid biosynthesis (CL(17:0cycw7c/17:0cycw7c/14:0/19:0cycv8c)) (PW001707); phospholipid biosynthesis (CL(17:0cycw7c/17:0cycw7c/17:0cycw7c/14:0)) (PW001708); phospholipid biosynthesis (CL(17:0cycw7c/17:0cycw7c/17:0cycw7c/17:0cycw7c)) (PW001709); phospholipid biosynthesis (CL(17:0cycw7c/18:1(9Z)/14:0/14:0)) (PW001710); phospholipid biosynthesis (CL(17:0cycw7c/18:1(9Z)/14:0/17:0cycw7c)) (PW001711); phospholipid biosynthesis (CL(17:0cycw7c/18:1(9Z)/14:0/18:1(9Z))) (PW001712); phospholipid biosynthesis (CL(17:0cycw7c/18:1(9Z)/17:0cycw7c/14:0)) (PW001464); phospholipid biosynthesis (CL(17:0cycw7c/18:1(9Z)/17:0cycw7c/17:0cycw7c)) (PW001465); phospholipid biosynthesis (CL(17:0cycw7c/18:1(9Z)/17:0cycw7c/18:1(9Z))) (PW001466); phospholipid biosynthesis (CL(17:0cycw7c/18:1(9Z)/17:0cycw7c/19:0cycv8c)) (PW001467); phospholipid biosynthesis (CL(17:0cycw7c/18:1(9Z)/18:1(9Z)/14:0)) (PW001473); phospholipid biosynthesis (CL(17:0cycw7c/18:1(9Z)/19:0cycv8c/17:0cycw7c)) (PW001474); phospholipid biosynthesis (CL(17:0cycw7c/19:0cycv8c/14:0/14:0)) (PW001475); phospholipid biosynthesis (CL(17:0cycw7c/19:0cycv8c/14:0/17:0cycw7c)) (PW001476); phospholipid biosynthesis (CL(17:0cycw7c/19:0cycv8c/14:0/19:0cycv8c)) (PW001482); phospholipid biosynthesis (CL(17:0cycw7c/19:0cycv8c/17:0cycw7c/14:0)) (PW001483); phospholipid biosynthesis (CL(17:0cycw7c/19:0cycv8c/17:0cycw7c/19:0cycv8c)) (PW001484); phospholipid biosynthesis (CL(17:0cycw7c/19:0cycv8c/19:0cycv8c/14:0)) (PW001485); phospholipid biosynthesis (CL(18:0/10:0/10:0/10:0)) (PW001974); phospholipid biosynthesis (CL(18:0/12:0/12:0/12:0)) (PW001975); phospholipid biosynthesis (CL(18:1(11Z)/10:0/10:0/10:0)) (PW001976); phospholipid biosynthesis (CL(18:1(11Z)/12:0/12:0/12:0)) (PW001977); phospholipid biosynthesis (CL(18:1(11Z)/17:0/14:0/14:0)) (PW001978); phospholipid biosynthesis (CL(18:1(11Z)/19:0/14:0/14:0)) (PW001979); phospholipid biosynthesis (CL(18:1(11Z)/19:0/19:0/19:0)) (PW001981); phospholipid biosynthesis (CL(18:1(9Z)/14:0/14:0/14:0)) (PW001493); phospholipid biosynthesis (CL(18:1(9Z)/14:0/14:0/17:0cycw7c)) (PW001492); phospholipid biosynthesis (CL(18:1(9Z)/14:0/14:0/18:1(9Z))) (PW001494); phospholipid biosynthesis (CL(18:1(9Z)/14:0/14:0/19:0cycv8c)) (PW001495); phospholipid biosynthesis (CL(18:1(9Z)/14:0/17:0cycw7c/14:0)) (PW001498); phospholipid biosynthesis (CL(18:1(9Z)/14:0/17:0cycw7c/17:0cycw7c)) (PW001499); phospholipid biosynthesis (CL(18:1(9Z)/14:0/18:1(9Z)/14:0)) (PW001500); phospholipid biosynthesis (CL(18:1(9Z)/14:0/19:0cycv8c/14:0)) (PW001502); phospholipid biosynthesis (CL(18:1(9Z)/14:0/19:0cycv8c/19:0cycv8c) 2) (PW001781); phospholipid biosynthesis (CL(18:1(9Z)/14:0/19:0cycv8c/19:0cycv8c)) (PW001506); phospholipid biosynthesis (CL(18:1(9Z)/15:0cyclo/14:0/15:0cyclo)) (PW001507); phospholipid biosynthesis (CL(18:1(9Z)/15:0cyclo/14:0/18:1(9Z))) (PW001514); phospholipid biosynthesis (CL(18:1(9Z)/15:0cyclo/15:0cyclo/14:0)) (PW001515); phospholipid biosynthesis (CL(18:1(9Z)/15:0cyclo/15:0cyclo/17:0cycw7c)) (PW001516); phospholipid biosynthesis (CL(18:1(9Z)/15:0cyclo/15:0cyclo/19:0cycv8c)) (PW001517); phospholipid biosynthesis (CL(18:1(9Z)/15:0cyclo/16:0/18:1(9Z))) (PW001518); phospholipid biosynthesis (CL(18:1(9Z)/15:0cyclo/16:1(9Z)/18:1(9Z))) (PW001519); phospholipid biosynthesis (CL(18:1(9Z)/15:0cyclo/17:0cycw7c/15:0cyclo)) (PW001527); phospholipid biosynthesis (CL(18:1(9Z)/15:0cyclo/17:0cycw7c/17:0cycw7c)) (PW001528); phospholipid biosynthesis (CL(18:1(9Z)/15:0cyclo/17:0cycw7c/18:1(9Z))) (PW001529); phospholipid biosynthesis (CL(18:1(9Z)/15:0cyclo/18:1(9Z)/14:0)) (PW001530); phospholipid biosynthesis (CL(18:1(9Z)/15:0cyclo/18:1(9Z)/15:0cyclo)) (PW001531); phospholipid biosynthesis (CL(18:1(9Z)/15:0cyclo/18:1(9Z)/16:0)) (PW001532); phospholipid biosynthesis (CL(18:1(9Z)/15:0cyclo/18:1(9Z)/16:1(9Z))) (PW001533); phospholipid biosynthesis (CL(18:1(9Z)/15:0cyclo/18:1(9Z)/17:0cycw7c)) (PW001534); phospholipid biosynthesis (CL(18:1(9Z)/15:0cyclo/18:1(9Z)/18:1(9Z))) (PW001540); phospholipid biosynthesis (CL(18:1(9Z)/15:0cyclo/18:1(9Z)/19:0cycv8c)) (PW001541); phospholipid biosynthesis (CL(18:1(9Z)/15:0cyclo/19:0cycv8c/15:0cyclo)) (PW001577); phospholipid biosynthesis (CL(18:1(9Z)/15:0cyclo/19:0cycv8c/18:1(9Z))) (PW001578); phospholipid biosynthesis (CL(18:1(9Z)/15:0cyclo/19:0cycv8c/19:0cycv8c)) (PW001579); phospholipid biosynthesis (CL(18:1(9Z)/16:0/14:0/14:0)) (PW001580); phospholipid biosynthesis (CL(18:1(9Z)/16:0/14:0/16:0)) (PW001581); phospholipid biosynthesis (CL(18:1(9Z)/16:0/14:0/18:1(9Z))) (PW001582); phospholipid biosynthesis (CL(18:1(9Z)/16:0/16:0/14:0)) (PW002011); phospholipid biosynthesis (CL(18:1(9Z)/16:0/16:0/17:0cycw7c)) (PW002012); phospholipid biosynthesis (CL(18:1(9Z)/16:0/16:0/19:0cycv8c) 2) (PW001783); phospholipid biosynthesis (CL(18:1(9Z)/16:0/16:0/19:0cycv8c)) (PW001583); phospholipid biosynthesis (CL(18:1(9Z)/16:0/16:1(9Z)/18:1(9Z))) (PW002013); phospholipid biosynthesis (CL(18:1(9Z)/16:0/17:0cycw7c/16:0)) (PW001584); phospholipid biosynthesis (CL(18:1(9Z)/16:0/17:0cycw7c/17:0cycw7c)) (PW001585); phospholipid biosynthesis (CL(18:1(9Z)/16:0/17:0cycw7c/18:1(9Z))) (PW001586); phospholipid biosynthesis (CL(18:1(9Z)/16:0/18:1(9Z)/14:0)) (PW001587); phospholipid biosynthesis (CL(18:1(9Z)/16:0/18:1(9Z)/16:1(9Z))) (PW001594); phospholipid biosynthesis (CL(18:1(9Z)/16:0/18:1(9Z)/17:0cycw7c)) (PW001595); phospholipid biosynthesis (CL(18:1(9Z)/16:0/18:1(9Z)/18:1(9Z))) (PW001596); phospholipid biosynthesis (CL(18:1(9Z)/16:0/18:1(9Z)/19:0cycv8c)) (PW001597); phospholipid biosynthesis (CL(18:1(9Z)/16:0/19:0cycv8c/16:0)) (PW001598); phospholipid biosynthesis (CL(18:1(9Z)/16:0/19:0cycv8c/18:1(9Z))) (PW001599); phospholipid biosynthesis (CL(18:1(9Z)/16:0/19:0cycv8c/19:0cycv8c)) (PW001600); phospholipid biosynthesis (CL(18:1(9Z)/16:1(9Z)/14:0/14:0)) (PW001601); phospholipid biosynthesis (CL(18:1(9Z)/16:1(9Z)/14:0/16:1(9Z))) (PW001607); phospholipid biosynthesis (CL(18:1(9Z)/16:1(9Z)/14:0/18:1(9Z))) (PW001608); phospholipid biosynthesis (CL(18:1(9Z)/16:1(9Z)/16:1(9Z)/14:0)) (PW001609); phospholipid biosynthesis (CL(18:1(9Z)/16:1(9Z)/16:1(9Z)/17:0cycw7c)) (PW001610); phospholipid biosynthesis (CL(18:1(9Z)/16:1(9Z)/16:1(9Z)/19:0cycv8c)) (PW001612); phospholipid biosynthesis (CL(18:1(9Z)/16:1(9Z)/17:0cycw7c/16:1(9Z))) (PW001613); phospholipid biosynthesis (CL(18:1(9Z)/16:1(9Z)/17:0cycw7c/17:0cycw7c)) (PW001618); phospholipid biosynthesis (CL(18:1(9Z)/16:1(9Z)/17:0cycw7c/18:1(9Z))) (PW001619); phospholipid biosynthesis (CL(18:1(9Z)/16:1(9Z)/18:1(9Z)/14:0)) (PW001620); phospholipid biosynthesis (CL(18:1(9Z)/16:1(9Z)/18:1(9Z)/17:0cycw7c)) (PW002014); phospholipid biosynthesis (CL(18:1(9Z)/16:1(9Z)/18:1(9Z)/18:1(9Z))) (PW001622); phospholipid biosynthesis (CL(18:1(9Z)/16:1(9Z)/18:1(9Z)/19:0cycv8c)) (PW001623); phospholipid biosynthesis (CL(18:1(9Z)/16:1(9Z)/19:0cycv8c/16:1(9Z))) (PW001629); phospholipid biosynthesis (CL(18:1(9Z)/16:1(9Z)/19:0cycv8c/18:1(9Z)) 2) (PW001784); phospholipid biosynthesis (CL(18:1(9Z)/16:1(9Z)/19:0cycv8c/18:1(9Z))) (PW001630); phospholipid biosynthesis (CL(18:1(9Z)/16:1(9Z)/19:0cycv8c/19:0cycv8c)) (PW001632); phospholipid biosynthesis (CL(18:1(9Z)/17:0cycw7c/14:0/14:0)) (PW001633); phospholipid biosynthesis (CL(18:1(9Z)/17:0cycw7c/14:0/17:0cycw7c)) (PW001634); phospholipid biosynthesis (CL(18:1(9Z)/17:0cycw7c/14:0/18:1(9Z))) (PW001635); phospholipid biosynthesis (CL(18:1(9Z)/17:0cycw7c/17:0cycw7c/14:0)) (PW001638); phospholipid biosynthesis (CL(18:1(9Z)/17:0cycw7c/17:0cycw7c/17:0cycw7c)) (PW001640); phospholipid biosynthesis (CL(18:1(9Z)/17:0cycw7c/17:0cycw7c/18:1(9Z))) (PW001644); phospholipid biosynthesis (CL(18:1(9Z)/17:0cycw7c/17:0cycw7c/19:0cycv8c)) (PW001645); phospholipid biosynthesis (CL(18:1(9Z)/17:0cycw7c/18:1(9Z)/14:0)) (PW001646); phospholipid biosynthesis (CL(18:1(9Z)/17:0cycw7c/18:1(9Z)/17:0cycw7c)) (PW001647); phospholipid biosynthesis (CL(18:1(9Z)/17:0cycw7c/19:0cycv8c/17:0cycw7c)) (PW001648); phospholipid biosynthesis (CL(18:1(9Z)/18:1(9Z)/14:0/14:0)) (PW001649); phospholipid biosynthesis (CL(18:1(9Z)/18:1(9Z)/14:0/15:0cyclo)) (PW001664); phospholipid biosynthesis (CL(18:1(9Z)/18:1(9Z)/14:0/16:0)) (PW001665); phospholipid biosynthesis (CL(18:1(9Z)/18:1(9Z)/14:0/16:1(9Z))) (PW001666); phospholipid biosynthesis (CL(18:1(9Z)/18:1(9Z)/14:0/17:0cycw7c)) (PW001667); phospholipid biosynthesis (CL(18:1(9Z)/18:1(9Z)/14:0/18:1(9Z))) (PW001668); phospholipid biosynthesis (CL(18:1(9Z)/18:1(9Z)/14:0/19:0cycv8c)) (PW001669); phospholipid biosynthesis (CL(18:1(9Z)/18:1(9Z)/17:0cycw7c/14:0)) (PW001670); phospholipid biosynthesis (CL(18:1(9Z)/18:1(9Z)/17:0cycw7c/15:0cyclo)) (PW001671); phospholipid biosynthesis (CL(18:1(9Z)/18:1(9Z)/17:0cycw7c/16:0)) (PW001672); phospholipid biosynthesis (CL(18:1(9Z)/18:1(9Z)/17:0cycw7c/16:1(9Z))) (PW001673); phospholipid biosynthesis (CL(18:1(9Z)/18:1(9Z)/17:0cycw7c/17:0cycw7c)) (PW001679); phospholipid biosynthesis (CL(18:1(9Z)/18:1(9Z)/17:0cycw7c/18:1(9Z))) (PW001680); phospholipid biosynthesis (CL(18:1(9Z)/18:1(9Z)/17:0cycw7c/19:0cycv8c)) (PW001685); phospholipid biosynthesis (CL(18:1(9Z)/18:1(9Z)/18:1(9Z)/14:0)) (PW001686); phospholipid biosynthesis (CL(18:1(9Z)/18:1(9Z)/18:1(9Z)/17:0cycw7c)) (PW001687); phospholipid biosynthesis (CL(18:1(9Z)/18:1(9Z)/18:1(9Z)/19:0cycv8c)) (PW001026); phospholipid biosynthesis (CL(18:1(9Z)/18:1(9Z)/19:0cycv8c/14:0)) (PW001688); phospholipid biosynthesis (CL(18:1(9Z)/18:1(9Z)/19:0cycv8c/15:0cyclo)) (PW001185); phospholipid biosynthesis (CL(18:1(9Z)/18:1(9Z)/19:0cycv8c/16:0)) (PW001194); phospholipid biosynthesis (CL(18:1(9Z)/18:1(9Z)/19:0cycv8c/16:1(9Z)) (PW001212); phospholipid biosynthesis (CL(18:1(9Z)/18:1(9Z)/19:0cycv8c/17:0cycw7c)) (PW001210); phospholipid biosynthesis (CL(18:1(9Z)/19:0cycv8c/14:0/14:0)) (PW001211); phospholipid biosynthesis (CL(18:1(9Z)/19:0cycv8c/14:0/18:1(9Z))) (PW001233); phospholipid biosynthesis (CL(18:1(9Z)/19:0cycv8c/14:0/19:0cycv8c)) (PW001234); phospholipid biosynthesis (CL(18:1(9Z)/19:0cycv8c/17:0cycw7c/17:0cycw7c)) (PW001240); phospholipid biosynthesis (CL(18:1(9Z)/19:0cycv8c/17:0cycw7c/18:1(9Z))) (PW001241); phospholipid biosynthesis (CL(18:1(9Z)/19:0cycv8c/18:1(9Z)/14:0)) (PW001244); phospholipid biosynthesis (CL(18:1(9Z)/19:0cycv8c/18:1(9Z)/17:0cycw7c)) (PW001248); phospholipid biosynthesis (CL(18:1(9Z)/19:0cycv8c/19:0cycv8c/14:0)) (PW001249); phospholipid biosynthesis (CL(19:0/16:1(9Z)/14:0/14:0)) (PW001983); phospholipid biosynthesis (CL(19:0/16:1(9Z)/16:0/16:0)) (PW001984); phospholipid biosynthesis (CL(19:0/18:1(11Z)/14:0/14:0)) (PW001986); phospholipid biosynthesis (CL(19:0/18:1(11Z)/19:0/19:0)) (PW001988); phospholipid biosynthesis (CL(19:0cycv8c/10:0(3-OH)/10:0/10:0)) (PW001989); phospholipid biosynthesis (CL(19:0cycv8c/12:0(3-OH)/12:0/12:0)) (PW001992); phospholipid biosynthesis (CL(19:0cycv8c/14:0/14:0/17:0cycw7c)) (PW001251); phospholipid biosynthesis (CL(19:0cycv8c/14:0/14:0/19:0cycv8c)) (PW001253); phospholipid biosynthesis (CL(19:0cycv8c/14:0/17:0cycw7c/14:0)) (PW001262); phospholipid biosynthesis (CL(19:0cycv8c/14:0/17:0cycw7c/17:0cycw7c)) (PW001263); phospholipid biosynthesis (CL(19:0cycv8c/14:0/19:0cycv8c/14:0)) (PW001275); phospholipid biosynthesis (CL(19:0cycv8c/15:0cyclo/14:0/15:0cyclo)) (PW001276); phospholipid biosynthesis (CL(19:0cycv8c/15:0cyclo/14:0/19:0cycv8c)) (PW001291); phospholipid biosynthesis (CL(19:0cycv8c/15:0cyclo/15:0cyclo/14:0)) (PW001292); phospholipid biosynthesis (CL(19:0cycv8c/15:0cyclo/15:0cyclo/17:0cycw7c)) (PW001298); phospholipid biosynthesis (CL(19:0cycv8c/15:0cyclo/16:0/19:0cycv8c)) (PW001299); phospholipid biosynthesis (CL(19:0cycv8c/15:0cyclo/16:1(9Z)/19:0cycv8c)) (PW001300); phospholipid biosynthesis (CL(19:0cycv8c/15:0cyclo/17:0cycw7c/15:0cyclo)) (PW001301); phospholipid biosynthesis (CL(19:0cycv8c/15:0cyclo/17:0cycw7c/17:0cycw7c)) (PW001302); phospholipid biosynthesis (CL(19:0cycv8c/15:0cyclo/18:1(9Z)/19:0cycv8c)) (PW001304); phospholipid biosynthesis (CL(19:0cycv8c/15:0cyclo/19:0cycv8c/14:0)) (PW001309); phospholipid biosynthesis (CL(19:0cycv8c/15:0cyclo/19:0cycv8c/15:0cyclo)) (PW001310); phospholipid biosynthesis (CL(19:0cycv8c/15:0cyclo/19:0cycv8c/16:0)) (PW001316); phospholipid biosynthesis (CL(19:0cycv8c/15:0cyclo/19:0cycv8c/16:1(9Z))) (PW001317); phospholipid biosynthesis (CL(19:0cycv8c/15:0cyclo/19:0cycv8c/18:1(9Z))) (PW001318); phospholipid biosynthesis (CL(19:0cycv8c/15:0cyclo/19:0cycv8c/19:0cycv8c)) (PW001319); phospholipid biosynthesis (CL(19:0cycv8c/16:0/14:0/14:0)) (PW001320); phospholipid biosynthesis (CL(19:0cycv8c/16:0/14:0/16:0)) (PW001321); phospholipid biosynthesis (CL(19:0cycv8c/16:0/14:0/19:0cycv8c)) (PW001322); phospholipid biosynthesis (CL(19:0cycv8c/16:0/16:0/14:0)) (PW001323); phospholipid biosynthesis (CL(19:0cycv8c/16:0/16:0/17:0cycw7c)) (PW001324); phospholipid biosynthesis (CL(19:0cycv8c/16:0/16:1(9Z)/19:0cycv8c)) (PW001326); phospholipid biosynthesis (CL(19:0cycv8c/16:0/17:0cycw7c/16:0)) (PW001331); phospholipid biosynthesis (CL(19:0cycv8c/16:0/17:0cycw7c/17:0cycw7c)) (PW001332); phospholipid biosynthesis (CL(19:0cycv8c/16:0/17:0cycw7c/19:0cycv8c)) (PW001333); phospholipid biosynthesis (CL(19:0cycv8c/16:0/18:1(9Z)/19:0cycv8c)) (PW001334); phospholipid biosynthesis (CL(19:0cycv8c/16:0/19:0cycv8c/14:0)) (PW001340); phospholipid biosynthesis (CL(19:0cycv8c/16:0/19:0cycv8c/16:1(9Z))) (PW001341); phospholipid biosynthesis (CL(19:0cycv8c/16:0/19:0cycv8c/17:0cycw7c)) (PW001372); phospholipid biosynthesis (CL(19:0cycv8c/16:0/19:0cycv8c/18:1(9Z))) (PW001373); phospholipid biosynthesis (CL(19:0cycv8c/16:1(9Z)/14:0/14:0)) (PW001374); phospholipid biosynthesis (CL(19:0cycv8c/16:1(9Z)/14:0/16:1(9Z))) (PW001375); phospholipid biosynthesis (CL(19:0cycv8c/16:1(9Z)/14:0/19:0cycv8c)) (PW001376); phospholipid biosynthesis (CL(19:0cycv8c/16:1(9Z)/16:1(9Z)/14:0)) (PW001377); phospholipid biosynthesis (CL(19:0cycv8c/16:1(9Z)/16:1(9Z)/17:0cycw7c)) (PW001383); phospholipid biosynthesis (CL(19:0cycv8c/16:1(9Z)/17:0cycw7c/16:1(9Z))) (PW001384); phospholipid biosynthesis (CL(19:0cycv8c/16:1(9Z)/17:0cycw7c/17:0cycw7c)) (PW001385); phospholipid biosynthesis (CL(19:0cycv8c/16:1(9Z)/17:0cycw7c/19:0cycv8c)) (PW001386); phospholipid biosynthesis (CL(19:0cycv8c/16:1(9Z)/18:1(9Z)/19:0cycv8c)) (PW001387); phospholipid biosynthesis (CL(19:0cycv8c/16:1(9Z)/19:0cycv8c/14:0)) (PW001388); phospholipid biosynthesis (CL(19:0cycv8c/16:1(9Z)/19:0cycv8c/16:1(9Z))) (PW001394); phospholipid biosynthesis (CL(19:0cycv8c/16:1(9Z)/19:0cycv8c/17:0cycw7c)) (PW001395); phospholipid biosynthesis (CL(19:0cycv8c/16:1(9Z)/19:0cycv8c/18:1(9Z))) (PW001396); phospholipid biosynthesis (CL(19:0cycv8c/17:0cycw7c/14:0/14:0)) (PW001397); phospholipid biosynthesis (CL(19:0cycv8c/17:0cycw7c/14:0/17:0cycw7c)) (PW001403); phospholipid biosynthesis (CL(19:0cycv8c/17:0cycw7c/14:0/19:0cycv8c)) (PW001404); phospholipid biosynthesis (CL(19:0cycv8c/17:0cycw7c/17:0cycw7c/14:0)) (PW001405); phospholipid biosynthesis (CL(19:0cycv8c/17:0cycw7c/17:0cycw7c/19:0cycv8c)) (PW001406); phospholipid biosynthesis (CL(19:0cycv8c/17:0cycw7c/19:0cycv8c/14:0)) (PW001407); phospholipid biosynthesis (CL(19:0cycv8c/17:0cycw7c/19:0cycv8c/17:0cycw7c)) (PW001408); phospholipid biosynthesis (CL(19:0cycv8c/18:1(9Z)/14:0/14:0)) (PW001414); phospholipid biosynthesis (CL(19:0cycv8c/18:1(9Z)/14:0/18:1(9Z))) (PW001415); phospholipid biosynthesis (CL(19:0cycv8c/18:1(9Z)/14:0/19:0cycv8c)) (PW001420); phospholipid biosynthesis (CL(19:0cycv8c/18:1(9Z)/17:0cycw7c/17:0cycw7c)) (PW001422); phospholipid biosynthesis (CL(19:0cycv8c/18:1(9Z)/17:0cycw7c/18:1(9Z))) (PW001423); phospholipid biosynthesis (CL(19:0cycv8c/18:1(9Z)/18:1(9Z)/14:0)) (PW001424); phospholipid biosynthesis (CL(19:0cycv8c/18:1(9Z)/18:1(9Z)/17:0cycw7c)) (PW001426); phospholipid biosynthesis (CL(19:0cycv8c/18:1(9Z)/19:0cycv8c/14:0)) (PW001428); phospholipid biosynthesis (CL(19:0cycv8c/19:0cycv8c/14:0/14:0)) (PW001432); phospholipid biosynthesis (CL(19:0cycv8c/19:0cycv8c/14:0/15:0cyclo)) (PW001433); phospholipid biosynthesis (CL(19:0cycv8c/19:0cycv8c/14:0/16:0)) (PW001434); phospholipid biosynthesis (CL(19:0cycv8c/19:0cycv8c/14:0/16:1(9Z))) (PW001435); phospholipid biosynthesis (CL(19:0cycv8c/19:0cycv8c/14:0/17:0cycw7c)) (PW001436); phospholipid biosynthesis (CL(19:0cycv8c/19:0cycv8c/14:0/18:1(9Z))) (PW001438); phospholipid biosynthesis (CL(19:0cycv8c/19:0cycv8c/14:0/19:0cycv8c)) (PW001443); phospholipid biosynthesis (CL(19:0cycv8c/19:0cycv8c/17:0cycw7c/14:0)) (PW001444); phospholipid biosynthesis (CL(19:0cycv8c/19:0cycv8c/17:0cycw7c/16:0)) (PW001445); phospholipid biosynthesis (CL(19:0cycv8c/19:0cycv8c/17:0cycw7c/16:1(9Z))) (PW001446); phospholipid biosynthesis (CL(19:0cycv8c/19:0cycv8c/17:0cycw7c/17:0cycw7c)) (PW001447); phospholipid biosynthesis (CL(19:0cycv8c/19:0cycv8c/19:0cycv8c/14:0)) (PW001448); phospholipid biosynthesis (CL(19:0cycw8c/10:0/10:0/10:0)) (PW001994); phospholipid biosynthesis (CL(19:iso/10:0(3-OH)/10:0/10:0)) (PW001996); phospholipid biosynthesis (CL(19:iso/12:0(3-OH)/12:0/12:0)) (PW001999); phospholipid biosynthesis (CL(19:iso/14:0(3-OH)/14:0/14:0)) (PW002002); phospholipid biosynthesis (CL(19:iso/14:0/14:0/14:0)) (PW002005); phospholipid biosynthesis (CL(19:iso/19:0cycv8c/19:0/19:0)) (PW002008); phospholipid biosynthesis CL(14:0/15:0cyclo/14:0/17:0cycw7c) (PW001029); phospholipid biosynthesis CL(14:0/16:0/14:0/14:0) (PW001031); phospholipid biosynthesis CL(14:0/16:0/14:0/16:0) (PW001032); phospholipid biosynthesis CL(14:0/16:0/14:0/16:1(9Z)) (PW001871); phospholipid biosynthesis CL(14:0/16:0/14:0/18:1(9Z)) (PW001033); phospholipid biosynthesis CL(14:0/16:0/14:0/19:0cycv8c) (PW001035); phospholipid biosynthesis CL(14:0/16:0/16:1(9Z)/14:0) (PW001036); phospholipid biosynthesis CL(14:0/16:0/18:1(9Z)/14:0) (PW001037); phospholipid biosynthesis CL(14:0/16:0/19:0cycv8c/14:0) (PW001038); phospholipid biosynthesis CL(14:0/16:1(9Z)/14:0/16:1(9Z)) (PW001039); phospholipid biosynthesis CL(14:0/16:1(9Z)/14:0/18:1(9Z)) (PW001040); phospholipid biosynthesis CL(14:0/16:1(9Z)/14:0/19:0cycv8c) (PW001041)